Pathway figure: Interconnection between LXRs and AR in prostate cell.Note
Paper: LXRs, SHP, and FXR in Prostate Cancer: Enemies or Ménage à Quatre With AR?. Marica Cariello, et al. Nucl Recept Signal. 2018;15:1550762918801070. PMC6348739, Figure 1

Caption: Interconnection between LXRs and AR in prostate cell.Note. AR and DHT increase the proliferation. When growth factors bind their membrane receptors, they activate phosphorylation cascades, stimulate PI3K/AKT, and increase AR activity through its phosphorylation. Oxysterol-activated LXR induces ubiquitin ligase IDOL accumulation followed by degradation of LDL-R. ABC proteins increase both export of cholesterol and destructuration of lipid rafts, which in turn will decrease both AKT phosphorylation and inhibition of the apoptotic pathway. Green lines represent favorable effects on PCa management; red lines represent negative effects on PCa management. LXRs = liver X receptors; AR = androgen receptor; DHT = dihydrotestosterone; PI3K = phosphatidylinositol-4,5-bisphosphate 3-kinase; AKT = protein kinase B; LDL-R = LDL receptor; ABC = ATP-binding cassette; PCa = prostate cancer; T = testosterone; GF = growth factors; GF-R = growth factor receptor; P = phosphorylation; IR = insulin receptor; HDL = high density lipoprotein.
